THS1 (SGD:S000001340)
GO-CAM causal activity model. Organism: Saccharomyces cerevisiae S288C.

Annotated activities:
- THS1 has no recorded biological process [no data found: GO_REF:0000015]
- THS1 has threonine-tRNA ligase activity [direct assay: PMID 8143729]
- THS1 has zinc ion binding [automatically integrated combinatorial: PMID 30358795]
Other statements:
- THS1 (located in cytoplasm) [mutant phenotype: PMID 2995918]
- THS1 (located in mitochondrion) [high throughput direct assay: PMID 14576278]
- THS1 (located in mitochondrion) [high throughput direct assay: PMID 16823961]